Protoporphyrin-IX biosynthesis in Cupriavidus necator (strain ATCC 17699 / DSM 428 / KCTC 22496 / NCIMB 10442 / H16 / Stanier 337) (Ralstonia eutropha)

Class: Porphyrin-containing compound metabolism

Sub-pathway: 5-aminolevulinate from L-glutamyl-tRNA(Glu)
Step 1 of 2: Glutamyl-tRNA reductase, gene hemA (H16_A3339), UniProt Q0K6G3, EC 1.2.1.70
  (S)-4-amino-5-oxopentanoate + tRNA(Glu) + NADP(+) = L-glutamyl-tRNA(Glu) + NADPH + H(+) [RHEA:12344]
  Evidence for the pathway: by sequence model
Step 2 of 2: Glutamate-1-semialdehyde 2,1-aminomutase, gene hemL (H16_A0734), UniProt Q0KDN9, EC 5.4.3.8
  (S)-4-amino-5-oxopentanoate = 5-aminolevulinate [RHEA:14265]
  Cofactors: pyridoxal 5'-phosphate
  Location: Cytoplasm
  Evidence for the pathway: by sequence model

Sub-pathway: coproporphyrinogen-III from 5-aminolevulinate
Step 4 of 4: Uroporphyrinogen decarboxylase, gene hemE (H16_A3633), UniProt Q0K5N1, EC 4.1.1.37
  uroporphyrinogen III + 4 H(+) = coproporphyrinogen III + 4 CO2 [RHEA:19865]
  Location: Cytoplasm
  Function: Catalyzes the decarboxylation of four acetate groups of uroporphyrinogen-III to yield coproporphyrinogen-III.
  Evidence for the pathway: by sequence model

Sub-pathway: protoporphyrinogen-IX from coproporphyrinogen-III (AdoMet route)
Step 1 of 1: Oxygen-independent coproporphyrinogen III oxidase, gene hemN (H16_A3615), UniProt O34162, EC 1.3.98.3
  coproporphyrinogen III + 2 S-adenosyl-L-methionine = protoporphyrinogen IX + 2 5'-deoxyadenosine + 2 L-methionine + 2 CO2 [RHEA:15425]
  Cofactors: [4Fe-4S] cluster
  Location: Cytoplasm
  Function: Involved in the heme biosynthesis. Catalyzes the anaerobic oxidative decarboxylation of propionate groups of rings A and B of coproporphyrinogen III to yield the vinyl groups in protoporphyrinogen IX.
